Pin1 recognizes the motif including pSer/pThr-Pro and catalyzes substrates
Physiological and Pathogenic Roles of Prolyl Isomerase Pin1 in Metabolic Regulations via Multiple Signal Transduction Pathway Modulations. Yusuke Nakatsu, et al. Int J Mol Sci. 2016 Sep;17(9):1495. PMC5037772, F1

Pin1 recognizes the motif including pSer/pThr-Pro and catalyzes substrates. C*: asymmetric carbon.

Text mining of the figure suggests these Homo sapiens genes: CISH, PIN1, PTHLH
